Diagnosis and Management of Cardiometabolic Risk and Cardiometabolic Syndrome after Spinal Cord Injury
The Diagnosis and Management of Cardiometabolic Risk and Cardiometabolic Syndrome after Spinal Cord Injury. Gary J. Farkas, et al. J Pers Med. 2022 Jul;12(7):1088. PMC9320035, F4

Spinal cord injury (SCI) morbidity presented as a continuum from the onset of neurogenic obesity to the development of cardiometabolic syndrome. SCI results in neurogenic obesity through the loss of metabolically active lean body mass (LBM) and a concurrent accumulation of adipose tissue (AT). Obesity-induced hypoxia results in the dysregulation of AT, marked by a loss of AT plasticity and the secretion of non-esterified free fatty acids (NEFA) and proinflammatory adipokines (PIA). NEFA enter peripheral circulation, resulting in visceral (VAT) and ectopic fat deposition, thereby promoting systemic insulin resistance (IR). NEFA deposition in the liver stimulates increased glucose production and hepatic IR. Hepatic NEFA accumulation also promotes atherogenic dyslipidemia through triglyceride (TG) lipogenesis and the increased and decreased production of LDL- and HDL-cholesterol, respectively. NEFA deposition also occurs in the nearby pancreas, inducing β-cell dysfunction by lipotoxicity and dysglycemia/diabetes. NEFA storage in the liver also promotes hepatic glucagon resistance (GR) and hyper-aminoacidemia that stimulates glucagon secretion to compensate for hepatic GR. Hyperglucagonemia facilitates increased hepatic glucose release. In skeletal muscle, increased NEFA deposition promotes IR, inhibiting insulin-mediated glucose uptake. Overall, the systemic state of IR results in hyperinsulinemia. Hyperinsulinemia may increase sodium (Na+) reabsorption and sympathetic nervous system activity above the level of SCI, contributing to hypertension. PIA alter signaling pathways contributing to atherogenic dyslipidemia, hypertension, and insulin resistance/dysglycemia environment. Collectively, when these metabolic morbidities co-manifest, they present as cardiometabolic syndrome. Arrows represent stimulation/enhancement, flat ends demonstrate inhibition/repression, and dashed lines represent a progressive decrease in a pathway. Caption adapted from [].
